A compound

Properties
- Formula: C3H2O2R2

Reactions
- (2R,3S)-2-Alkyl-3-hydroxyalkanoate + ATP <=> this compound + AMP + Diphosphate (R11775, EC 6.1.3.1)
- this compound <=> cis-Alkene + CO2 (R12257, EC 4.1.1.114)

Name of this compound: cis-3-Alkyl-4-alkyloxetan-2-one
KEGG compound C21657

Comment
- Generic compound in reaction hierarchy

Cross-references
- PubChem: 350078234
